Peg3 (MGI:MGI:104748)
Organism: Mus musculus
Type: Gene Ontology causal activity model

Annotated activities:
- Peg3 acts causally upstream of or within regulation of gene expression [mutant phenotype: PMID 22394678]
- Peg3 acts causally upstream of or within not negative regulation of transcription by RNA polymerase II (occurs in chorioallantoic placenta) [mutant phenotype: PMID 24391757]
- Peg3 acts causally upstream of or within positive regulation of transcription by RNA polymerase II (occurs in blood vessel endothelial cell; input Map1lc3a; input Becn1) [genetic interaction: PMID 23798385]
- Peg3 acts causally upstream of or within negative regulation of transcription by RNA polymerase II (occurs in head) [mutant phenotype: PMID 24391757]
Other statements:
- Peg3 (located in autophagosome (part of blood vessel endothelial cell)) [direct assay: PMID 23798385]